# ADP-5-ethyl-4-methylthiazole-2-carboxylate
KEGG compound C20784
Also called: Adenosine diphospho-5-beta-ethyl-4-methylthiazole-2-carboxylic acid

[Properties]
Formula: C17H22N6O12P2S
Exact mass: 596.0492
Mol weight: 596.40

[Reactions]
NAD+ + Glycine + [Protein]-L-cysteine <=> ADP-5-ethyl-4-methylthiazole-2-carboxylate + Nicotinamide + [Protein]-dehydroalanine + 3 H2O (R10685, EC 2.4.2.60)
ADP-5-ethyl-4-methylthiazole-2-carboxylate + H2O <=> 2-(2-Carboxy-4-methylthiazol-5-yl)ethyl phosphate + AMP (R10711)
NAD+ + Glycine + Hydrogen sulfide <=> Nicotinamide + ADP-5-ethyl-4-methylthiazole-2-carboxylate + 3 H2O (R12026, EC 2.4.2.59)

[Pathways]
Thiamine metabolism (map00730)
Metabolic pathways (map01100)
Biosynthesis of cofactors (map01240)

[Modules]
Thiamine biosynthesis, archaea, AIR (+ NAD+) => TMP/TPP (M00896)
Thiamine biosynthesis, plants, AIR (+ NAD+) => TMP/thiamine/TPP (M00897)
Thiamine biosynthesis, pyridoxal-5P => TMP/thiamine/TPP (M00898)

[Cross-references]
PubChem: 254741251
ChEBI: 134399
PDB-CCD: AHZ[PDBj]
